27HC signalling
Organism: Mus musculus
Source: CellChatDB v2

Ligand -> receptor pairs (+ joins subunits):
1. 22HC (made or released through Cyp11a1) -> Nr1h4 (non-protein signaling)
2. 22HC (made or released through Cyp3a13) -> Nr1h4 (non-protein signaling)

Ligand-side genes: Cyp11a1 (Cholesterol side-chain cleavage enzyme, mitochondrial); Cyp3a13 (Cytochrome P450 3A13)
Receptor genes: Nr1h4 (Bile acid receptor)